Relations of Homo sapiens TRERF1 in Comparative Toxicogenomics Database, through Pathway Commons
Gene-to-gene relations here were derived automatically, often by joining two papers through a shared chemical. They need not mean that one gene acts on the other.

TRERF1 has its expression controlled by NOG [PMID 27188386].
TRERF1 has its state changed by ADIPOQ [PMID 19081562, 29389661]; AKR1C3 [PMID 19010312, 20036328, 29389661]; BMP15 [PMID 22366471, 29389661]; BMP2 [PMID 23313114, 29389661]; CGA [PMID 19501113, 20378682, 22451503, 29389661]; CGB3 [PMID 8263139, 18191855, 19368227, 20130263, 22429990, 22461451 and 2 more]; CGB5 [PMID 8263139, 18191855, 19368227, 20130263, 22429990, 22461451 and 2 more]; CGB8 [PMID 8263139, 18191855, 19368227, 20130263, 22429990, 22461451 and 2 more]; COMT [PMID 15288375, 29389661]; CYP19A1 [PMID 9435150, 16024248, 16030167, 16054388, 16569475, 21259292 and 4 more]; CYP1A1 [PMID 29389661, 31374317]; CYP2C19 [PMID 9714305, 29389661]; ESR1 [PMID 16061840, 29389661]; ESRRA [PMID 20351196, 29389661]; FGF8 [PMID 29389661]; FGF9 [PMID 22798350, 29389661]; FSHB [PMID 8263139, 17028438, 18535249, 19081562, 19501113, 22067323 and 12 more]; GDF9 [PMID 22366471, 29389661]; HSD17B1 [PMID 16054388, 18855374, 29389661]; HSD17B12 [PMID 16166196, 17280614, 17641292, 29389661]; HSD17B2 [PMID 16054388, 29389661]; HSD17B4 [PMID 16054388, 29389661]; HSD17B7 [PMID 16054388, 29389661]; IGF1 [PMID 17656051, 19081562, 21239528, 21315524, 22798350, 23152920 and 2 more]; IGF2 [PMID 24055520, 29389661].
TRERF1 has its state changed by LHB [PMID 8263139, 19394185, 23433069, 29389661]; NAMPT [PMID 23315983, 29389661]; PRL [PMID 2943108, 12650681, 29389661]; SULT1E1 [PMID 29389661]; TGFB1 [PMID 18635743, 29389661]; TNF [PMID 16030167, 29389661].
TRERF1 is affected by (-)-epigallocatechin 3-gallate [PMID 22079256]; 17beta-estradiol [PMID 20660070, 29389661, 31614463]; 17beta-hydroxy-17-methylestra-4,9,11-trien-3-one [PMID 28751236]; 3-methylcholanthrene [PMID 20348232]; Aflatoxin B2 alpha [PMID 30157460]; Arsenic Trioxide [PMID 20458559]; Copper [PMID 20971185]; Enterolactone [PMID 19167446]; FR900359 [PMID 37730182]; Resveratrol [PMID 19167446]; S-(1,2-dichlorovinyl)-L-cysteine [PMID 33725128, 35811015]; aflatoxin B1 [PMID 22100608, 30157460]; benzo[a]pyrene [PMID 27901495]; benzo[e]pyrene [PMID 30157460]; bis(2-ethylhexyl) phthalate [PMID 31163220]; bisphenol A [PMID 27685785, 28751236, 29389661, 31601247]; butanal [PMID 26079696]; cadmium atom [PMID 35301059]; cisplatin [PMID 27392435, 27594783]; coumarin [PMID 35688186]; coumestrol [PMID 19167446]; crocidolite asbestos [PMID 17331233]; cyproterone acetate [PMID 28751236]; disodium selenite [PMID 18175754]; dorsomorphin [PMID 27188386].
TRERF1 is affected by doxorubicin [PMID 29803840]; ethyl methanesulfonate [PMID 23649840]; folic acid [PMID 21867686]; lipopolysaccharide [PMID 35811015]; melphalan [PMID 22363485]; methapyrilene [PMID 30157460]; methyl methanesulfonate [PMID 23649840]; methylmercury chloride [PMID 28001369]; phenylmercury acetate [PMID 26272509, 27188386]; potassium chromate [PMID 22079256]; progesterone [PMID 20660070]; sodium arsenite [PMID 34032870]; thimerosal [PMID 27188386]; trichostatin A [PMID 24935251, 26272509, 27188386]; valproic acid [PMID 23179753, 24383497, 24935251, 26272509, 27188386, 28001369]; vorinostat [PMID 27188386]; zoledronic acid [PMID 24714768].
TRERF1 is in a complex with AHR; AR; ESR1.